Left side:
- 2-[(3S)-amino-3-carboxypropyl]-L-histidyl-[translation elongation factor 2]: GENERIC:9749; reactive part 2-[(3S)-amino-3-carboxypropyl]-L-histidine residue (CHEBI:73995)
- S-adenosyl-L-methionine [S-adenosyl-L-methionine zwitterion]: CHEBI:59789; formula C15H23N6O5S, charge 1; SMILES C[S+](CC[C@H]([NH3+])C(=O)[O-])C[C@H]1O[C@@H](n2cnc3c(N)ncnc32)[C@H](O)[C@@H]1O
Right side:
- 2-[(3S)-3-carboxy-3-(methylamino)propyl]-L-histidyl-[translation elongation factor 2]: GENERIC:10170; reactive part 2-[(3S)-3-carboxy-3-(methylamino)propyl]-L-histidine residue (CHEBI:82693)
- S-adenosyl-L-homocysteine [S-adenosyl-L-homocysteine zwitterion]: CHEBI:57856; formula C14H20N6O5S, charge 0; SMILES Nc1ncnc2c1ncn2[C@@H]1O[C@H](CSCC[C@H]([NH3+])C(=O)[O-])[C@@H](O)[C@H]1O
- H(+) [hydron]: CHEBI:15378; formula H, charge 1; SMILES [H+]
Reaction SMILES (left to right): *N[C@@H](CC1=CN=C(CC[C@H]([NH3+])C(=O)[O-])N1)C(*)=O.C[S+](CC[C@H]([NH3+])C(=O)[O-])C[C@H]1O[C@@H](N2C=NC3=C2N=CN=C3N)[C@H](O)[C@@H]1O>>*N[C@@H](CC1=CNC(CC[C@H]([NH2+]C)C(=O)[O-])=N1)C(*)=O.NC1=NC=NC2=C1N=CN2[C@@H]1O[C@H](CSCC[C@H]([NH3+])C(=O)[O-])[C@@H](O)[C@H]1O.[H+]
Status: approved, chemically balanced.

Literature: PMID:20873788, PMID:3042777, PMID:15485916, PMID:3346227

These participants make up RHEA:36419: 2-[(3S)-amino-3-carboxypropyl]-L-histidyl-[translation elongation factor 2] + S-adenosyl-L-methionine = 2-[(3S)-3-carboxy-3-(methylamino)propyl]-L-histidyl-[translation elongation factor 2] + S-adenosyl-L-homocysteine + H(+)
Cross-references: MetaCyc RXN-11370; KEGG R04481
Comment: RHEA:36419 part of RHEA:36415
